Caption: Immunologic response to uricase-based biologics in the presence and absence of immunomodulation [, , –]. (a) Uricase antigen uptake facilitates dendritic cell (DC) differentiation and maturation. In response to antigen presentation by DCs, T cells facilitate B-cell antidrug antibody production, followed by neutralization and proteolysis of uricase. (b) Exposure to a co-formulated system (e.g., PEGylated uricase enzyme encapsulated with SVP-rapamycin) induces DC tolerization to PEGylated uricase antigen. Tolerogenic DCs facilitate the production of anergic (or regulatory) T cells, dampening immunogenicity and prolonging PEGylated uricase activity. (c) Exposure to a PEGylated uricase enzyme with immunomodulation (IMM) co-therapy (e.g., oral methotrexate) increases T-cell sensitivity to apoptosis, disrupting the pathway to immunogenicity. Figure adapted from Brunn et al. 2021 []. Molecular images of uricase and PEGylated uricase enzymes are not representative of molecule shape or structure and are for illustration purposes only
Paper: Enhancing the Response Rate to Recombinant Uricases in Patients with Gout. Naomi Schlesinger, et al. BioDrugs. 2022;36(2):95-103. PMC8938732, F1
Pathway figure: Enhancing the Response Rate to Recombinant Uricases in Patients with Gout
